Kinetic measurements of one enzymatic reaction
Rattus norvegicus: carboxylesterase (EC 3.1.1.1).
  forward direction; rate law Michaelis-Menten; pH 7.4, 37 °C; concentration(Deltamethrin) 5e-06 to 0.0001 M, kcat/Km(Deltamethrin) 633.3 M^-1 s^-1, kcat 0.008 s^-1, Km(Deltamethrin) 1.26e-05 M
Sphingobium wenxiniae: pyrethroid hydrolase (EC 3.1.1.88).
  forward direction; rate law Michaelis-Menten; recombinant; pH 7.5, 37 °C; Km(Deltamethrin) 7.88e-07 ± 3.8e-08 M, kcat 0.79 ± 0.03 s^-1, kcat/Km(Deltamethrin) 1e+06 ± 4e+04 M^-1 s^-1

Reaction: H2O + Deltamethrin <-> Cyanide + 3-Phenoxybenzaldehyde + cis-Dibromochrysanthemic acid (SABIO-RK)